chlorobenzene degradation (MetaCyc pathway; reactions matched in BKMS-react)

- chlorobenzene dioxygenase (EC 1.14.12.26): chlorobenzene + NADH + H+ + O2 = (1R,2R)-3-chlorocyclohexa-3,5-diene-1,2-diol + NAD+
   note: chlorobenzene dioxygenase; natural substrates
   ids: KEGG R06856; MetaCyc RXN-9858; BRENDA BR52523
- chlorobenzene dihydrodiol dehydrogenase (EC 1.3.1.119); cis-1,2-dihydrobenzene-1,2-diol dehydrogenase (EC 1.3.1.19): (1R,2R)-3-chlorocyclohexa-3,5-diene-1,2-diol + NAD+ = 3-chlorocatechol + NADH + H+
   note: natural substrates
   ids: KEGG R06857; MetaCyc RXN-9859; BRENDA BR52509
Gene names in square brackets are Swiss-Prot proteins with that EC number.